Depiction of the cGAS-STING pathway
Research Advances in How the cGAS-STING Pathway Controls the Cellular Inflammatory Response. Dongshan Wan, et al. Front Immunol. 2020;11:615. PMC7198750, F2

Depiction of the cGAS-STING pathway. (A) Cytoplasmic DNA challenge. (1) Extrinsic DNA source: extracellular DNA can be taken up into endosomes for digestion. Increased membrane permeability allows endolysosomal pathogenic DNA release into the cytosol. Viruses can release virons into the cytosol. The hexamer pore facilitates movement of nucleotides into the capsid. The latter can also be ubiquitinated and degraded. (2) Intrinsic DNA source: self-DNA from the nucleus with dysfunctional chromatin proteins can lead to chromatin DNA injury and gDNA presenting in the cytoplasm. Mitochondrial outer membrane permeabilization (MOMP) induced by mitochondrial stress can release oxidized mitochondrial DNA (mtDNA). (3) Three-prime repair exonuclease 1 (TREX1), DNase II, SAM domain, HD domain-containing protein 1 (SAMHD1) and RNaseH2 can restrict cytosolic DNA and DNA/RNA hybrids. cGAMP can be hydrolyzed by ectonucleotide pyrophosphatase/phosphodiesterase family member 1 (ENPP1). (B) cGAMP transferring between cells. cGAMP can be transferred between cells through viruses, membrane fusion, extracellular vesicles and cell gap junctions. Extracellular cyclic dinucleotides (CDNs) can transfer directly into cells by SLC19A1. CDNs (including cGAMP) might be exported by some ways. (C) Inflammatory signaling mediated by the cGAS-STING pathway. After sensing DNA, cGAS produces cGAMP and extracellular CDNs, promoting stimulator of interferon genes (STING) to undergo dimerization. STING can exit from the endoplasmic reticulum (ER), and be translocated from the ER to the ER-Golgi vesicle, and arrives at the Golgi. STING and TANK binding kinase 1 (TBK1) can be oligomerized and cluster at the Golgi. The STING-TBK1/IκB kinase (IKK) signalosome forms a scaffold to phosphorylate interferon regulatory factor 3 (IRF3) and inhibitor of NF-κBα (IκBα). Then, dimerized IRF3 and the activated canonical NF-κB p50/p65 complex can be translocated into the nucleus as transcription factors to promote transcription of type-I IFN. (D) Autophagy initiation and degradation. STING activation on ER triggers ER stress and mechanistic target of rapamycin complex1 (mTORC1) dysfunction. ER stress and mTORC1 dysfunction can stimulate the Unc-51 like autophagy activating kinase (ULK1) complex and beclin1-phosphatidylinositol 3-kinase catalytic subunit type 3 (PI3KC3) complex. Autophagy-related protein 9 (ATG9) and light chain 3 (LC3) are associated with genesis and elongation of the autophagosome. After autophagy initiation, cGAS-STING is ubiquitinated and binds with p62. Then, they are packaged into autophagosomes and terminally sorted to lysosomes (Bold arrows represent main signaling pathways, thinner arrows represent regulatory signaling pathways, and dashed arrows represent bypass or suspicious pathways).

Text mining of the figure suggests these Homo sapiens genes: SLC19A1, ULK1, SAMHD1, TREX1, ATM, 100187907
